(2E)-glutaconyl-CoA + H(+) = (2E)-butenoyl-CoA + CO2
Rhea reaction RHEA:60572

Left side:
- (2E)-glutaconyl-CoA [trans-4-carboxybut-2-enoyl-CoA(5−)]: CHEBI:57353; formula C26H35N7O19P3S, charge -5; SMILES CC(C)(COP(=O)([O-])OP(=O)([O-])OC[C@H]1O[C@@H](n2cnc3c(N)ncnc32)[C@H](O)[C@@H]1OP(=O)([O-])[O-])[C@@H](O)C(=O)NCCC(=O)NCCSC(=O)/C=C/CC(=O)[O-]
- H(+) [hydron]: CHEBI:15378; formula H, charge 1; SMILES [H+]
Right side:
- (2E)-butenoyl-CoA [crotonoyl-CoA(4−)]: CHEBI:57332; formula C25H36N7O17P3S, charge -4; SMILES C/C=C/C(=O)SCCNC(=O)CCNC(=O)[C@H](O)C(C)(C)COP(=O)([O-])OP(=O)([O-])OC[C@H]1O[C@@H](n2cnc3c(N)ncnc32)[C@H](O)[C@@H]1OP(=O)([O-])[O-]
- CO2 [carbon dioxide]: CHEBI:16526; formula CO2, charge 0; SMILES O=C=O
Reaction SMILES (left to right): CC(C)(COP(=O)([O-])OP(=O)([O-])OC[C@H]1O[C@@H](N2C=NC3=C2N=CN=C3N)[C@H](O)[C@@H]1OP(=O)([O-])[O-])[C@@H](O)C(=O)NCCC(=O)NCCSC(=O)/C=C/CC(=O)[O-].[H+]>>C/C=C/C(=O)SCCNC(=O)CCNC(=O)[C@H](O)C(C)(C)COP(=O)([O-])OP(=O)([O-])OC[C@H]1O[C@@H](N2C=NC3=C2N=CN=C3N)[C@H](O)[C@@H]1OP(=O)([O-])[O-].O=C=O
Status: approved, chemically balanced.
Cross-references: MetaCyc GLUTACONYL-COA-DECARBOXYLASE-RXN; KEGG R03028
Comment: RHEA:60572 part of RHEA:13389

Literature: PMID:17176108, PMID:4304226, PMID:8439237, PMID:10446367
